HIS1 (SGD:S000000857)
Organism: Saccharomyces cerevisiae S288C
Type: Gene Ontology causal activity model

Annotated activities:
- HIS1 has ATP phosphoribosyltransferase activity [mutant phenotype: PMID 14190241]
- HIS1 acts in L-histidine biosynthetic process [mutant phenotype: PMID 14190241]